GLIPR2 (Homo sapiens): relations recorded in Comparative Toxicogenomics Database
This database curates links between chemicals and genes. Its gene-to-gene pairs are inferred by rule, often only because both genes are linked to the same chemical, so the cited papers may not show a direct effect.

GLIPR2 has its expression controlled by NOG [PMID 27188386].
GLIPR2 has its state changed by AQP7 [PMID 11972053, 32406909]; AQP9 [PMID 11972053, 19341753, 32406909]; AS3MT [PMID 28537708, 32406909]; CTSL [PMID 23968587, 32406909]; GSTO1 [PMID 16930657, 32406909]; PNP [PMID 12928150, 19248796, 32406909]; SLCO1B1 [PMID 16479312, 32406909].
GLIPR2 is affected by 4,4'-sulfonyldiphenol [PMID 34186270]; Bisphenol B [PMID 34186270]; Dasatinib [PMID 20579391]; O-methyleugenol [PMID 32234424]; aflatoxin B1 [PMID 20106945, 21641981, 22100608, 27153756, 30157460]; all-trans-retinoic acid [PMID 23724009]; arsenite(3-) [PMID 32406909]; benzo[a]pyrene [PMID 19770486, 20064835, 22300585, 22316170, 27901495, 32234424]; bis(2-ethylhexyl) phthalate [PMID 31163220]; bisphenol A [PMID 32028606, 34186270]; butan-1-ol [PMID 29432896]; butanal [PMID 26079696]; calcitriol [PMID 21592394]; carcinogenic agent [PMID 22269147]; cisplatin [PMID 27594783]; cobalt dichloride [PMID 19320972]; cyclosporin A [PMID 20106945, 27989131]; diuron [PMID 35967413]; dorsomorphin [PMID 27188386]; isobutanol [PMID 29432896]; lead(0) [PMID 28903495]; methylarsonous acid [PMID 24625837]; mutagen [PMID 22269147]; nickel atom [PMID 24768652, 25583101]; nickel sulfate [PMID 22714537].
GLIPR2 is affected by paracetamol [PMID 17562736, 25458485, 29067470]; potassium chromate [PMID 22714537]; propanal [PMID 26079696]; sunitinib [PMID 31533062]; temozolomide [PMID 31758290]; testosterone [PMID 21592394]; urethane [PMID 28818685]; valproic acid [PMID 23179753, 26272509, 27188386, 29154799].
GLIPR2 is in a complex with G3BP1.